Tricarboxylic acid cycle in Escherichia coli O9:H4 (strain HS)

Class: Carbohydrate metabolism

Sub-pathway: oxaloacetate from (S)-malate (quinone route)
Step 1 of 1: Probable malate:quinone oxidoreductase, gene mqo (EcHS_A2349), UniProt A8A273, EC 1.1.5.4
  (S)-malate + a quinone = a quinol + oxaloacetate [RHEA:46012]
  Cofactors: FAD
  Evidence for the pathway: by sequence model

Sub-pathway: succinate from succinyl-CoA (ligase route)
Step 1 of 1: Succinate--CoA ligase [ADP-forming] subunit beta, gene sucC (EcHS_A0775), UniProt A7ZXY8, EC 6.2.1.5
  succinyl-CoA + ADP + phosphate => succinate + ATP + CoA [RHEA:17661]
  succinyl-CoA + GDP + phosphate => GTP + succinate + CoA [RHEA:22120]
  Cofactors: Mg(2+)
  Evidence for the pathway: by sequence model
